Relations of Homo sapiens TNFAIP3 in PhosphoSitePlus, through Pathway Commons

TNFAIP3 has its phosphorylation controlled by IKBKB [PMID 17709380, 21712546, 23312004, 23749302, 25850435, 26649818 and 3 more].